Ca2+ toolkit in endothelial colony forming cells (ECFC)
Endothelial Ca2+ Signaling, Angiogenesis and Vasculogenesis: Just What It Takes to Make a Blood Vessel. Francesco Moccia, et al. Int J Mol Sci. 2019 Aug;20(16):3962. PMC6721072, F5

The Ca2+ toolkit in endothelial colony forming cells (ECFC). Growth factors, such as VEGF, and chemokines, such as stromal derived factor-1α (SDF-1α), bind to specific RTK and Gq/11PCR, thereby activating multiple PLC isoforms, which in turn cleave PIP2 into InsP3 and DAG. InsP3 triggers ER-dependent Ca2+ release through InsP3R, while DAG gates TRPC3 exclusively in umbilical cord blood-derived ECFCs. SOCE is the major Ca2+ entry pathway also in ECFC, in which it is mediated by the dynamic interplay among STIM1, Orai1 and TRPC1. Endogenous Ca2+ release is further supported by NAADP, which evokes EL Ca2+ release through TPC1. SERCA and PMCA contribute to maintain resting Ca2+ levels and clear cytosolic Ca2+ after a pro-angiogenic Ca2+ signal. Pro-angiogenic Ca2+ signals may also be delivered by TRP Vanilloid 1 (TRPV1) and TRPV4. See . (SDF-1α) and . (VEGF and NAADP) for further details.

Possible Homo sapiens genes, matched automatically to the figure's text: TRPC3, IGF2, TRPC1, ORAI1, STIM1, PLCB2, TRPV1, TRPV4
